Pathway figure: Argonaute4 Modulates Resistance to Fusarium brachygibbosum Infection by Regulating Jasmonic Acid Signaling
Paper: Argonaute4 Modulates Resistance to Fusarium brachygibbosum Infection by Regulating Jasmonic Acid Signaling. Maitree Pradhan, et al. Plant Physiol. 2020 Oct;184(2):1128-1152. PMC7536687, F8

Caption: AGO4-dependent smRNA-mediated regulation of jasmonate signaling during the interaction of N. attenuata with the hemibiotrophic F. brachygibbosum pathogen. An AGO4-dependent miRNA-target network of JA-pathway genes was constructed. Red, green, and gray represent upregulation, downregulation, and no-regulation, respectively, in irAGO4 compared to wild type. Genes (ovals) represent the hubs whereas miRNAs (rectangles) represent the nodes. Black arrows indicate regulation of genes in different layers of JA signaling. Gene involved in JA biosynthesis are connected with empty arrows, whereas genes participating in JA-Ile conjugation are connected with shaded/filled arrows. miRNAs with black borders indicate those miRNAs target at least three genes in the pathway, whereas miRNAs with blue borders indicate miRNAs targeting two genes. Light blue, peach, and gray-shaded regions of the network indicate three layers: JA biosynthesis, JA-Ile biosynthesis, and JAZ signaling. Gene sequences were obtained from NCBI (accession numbers are provided in Supplemental Table S5), whereas miRNA sequences were from this study (; Supplemental Table S2). miRNA target predictions were made using the server psRNATarget as described in the literature (; , ). The network was constructed with the help of the program platform Cytoscape 3.6.1.
